CEACAM5 (Homo sapiens): relations recorded in Comparative Toxicogenomics Database

CEACAM5 is affected by 1-methylphenanthrene [PMID 17690111]; 17beta-estradiol [PMID 17404688, 19619570, 21185374]; 2,3,7,8-tetrachlorodibenzodioxine [PMID 19619570]; Lactic Acid [PMID 30851411]; all-trans-retinoic acid [PMID 33167477]; benzo[a]pyrene [PMID 17690111, 27901495]; bisphenol A [PMID 32387340]; diazinon [PMID 22964155]; dibenz[a,h]anthracene [PMID 16269432]; dibenzo[a,l]pyrene [PMID 17690111]; hydrogen peroxide [PMID 20044591]; isotretinoin [PMID 18769122]; lead(0) [PMID 19921347]; methotrexate [PMID 17400583]; nickel atom [PMID 25583101]; polycyclic arene [PMID 30753342]; progesterone [PMID 17404688]; quercetin [PMID 15309432]; silicon dioxide [PMID 25351596, 25895662]; sodium arsenite [PMID 34032870]; tetrathiomolybdate(2-) [PMID 37290678]; vorinostat [PMID 18769122]; zoledronic acid [PMID 24714768].